Chitinase-3-like protein 2 (gene CHI3L2, UniProt Q15782, HMDBP11636); also called Chondrocyte protein 39, YKL-39

Organism: Homo sapiens
Specific function: Lectin that binds chitooligosaccharides and other glycans with high affinity, but not heparin. Has no chitinase activity.

Reactions
reaction R01206 (experimental data)
Chitin + Water = N-Acetyl-D-glucosaminide + Chitin (experimental data; R02334)

Pathways
Amino sugar and nucleotide sugar metabolism (map00520)

Associated metabolites
Water; N-Acetyl-D-glucosamine

Gene Ontology
Biological process: carbohydrate metabolic process; chitin catabolic process
Cellular component: extracellular space
Molecular function: chitin binding; cation binding; hydrolase activity, hydrolyzing O-glycosyl compounds